Pathway: L-ascorbate degradation
Organism: Escherichia coli O9:H4 (strain HS)

Class: Cofactor degradation

Sub-pathway: D-xylulose 5-phosphate from L-ascorbate
Step 1 of 4: Probable L-ascorbate-6-phosphate lactonase UlaG, gene ulaG (EcHS_A4436), UniProt A8A7T8, EC 3.1.1.-
  L-ascorbate 6-phosphate + H2O = 3-dehydro-L-gulonate 6-phosphate [RHEA:28803]
  Cofactors: a divalent metal cation
  Location: Cytoplasm
  Evidence for the pathway: by sequence model
Step 2 of 4: 3-keto-L-gulonate-6-phosphate decarboxylase UlaD, gene ulaD (EcHS_A4440), UniProt A8A7U2, EC 4.1.1.85
  3-dehydro-L-gulonate 6-phosphate + H(+) = L-xylulose 5-phosphate + CO2 [RHEA:14353]
  Cofactors: Mg(2+)
  Function: Catalyzes the decarboxylation of 3-keto-L-gulonate-6-P into L-xylulose-5-P. Is involved in the anaerobic L-ascorbate utilization.
  Evidence for the pathway: by sequence model
Step 3 of 4: L-ribulose-5-phosphate 3-epimerase UlaE, gene ulaE (EcHS_A4441), UniProt A8A7U3, EC 5.1.3.22
  L-ribulose 5-phosphate = L-xylulose 5-phosphate [RHEA:18497]
  Evidence for the pathway: by sequence model
Step 4 of 4: L-ribulose-5-phosphate 4-epimerase UlaF, gene ulaF (EcHS_A4442), UniProt A8A7U4, EC 5.1.3.4
  L-ribulose 5-phosphate = D-xylulose 5-phosphate [RHEA:22368]
  Cofactors: Zn(2+)
  Function: Catalyzes the isomerization of L-ribulose 5-phosphate to D-xylulose 5-phosphate. Is involved in the anaerobic L-ascorbate utilization.
  Evidence for the pathway: by sequence model
